MNXR174330: poly[1,4-(N-acetyl-beta-D-glucosaminide)] glycanohydrolase

Reaction: CHITIN + H2O = Chitodextrins
Not balanced or not checked.
Compounds:
- CHITIN (MNXM727702; seedM:cpd22519), C32H52N4O21*2, charge 0, SMILES [*]O[C@@H]1O[C@H](CO)[C@@H](O[C@@H]2O[C@H](CO)[C@@H](O[C@@H]3O[C@H](CO)[C@@H](O[C@@H]4O[C@H](CO)[C@@H](O[*])[C@H](O)[C@H]4NC(C)=O)[C@H](O)[C@H]3NC(C)=O)[C@H](O)[C@H]2NC(C)=O)[C@H](O)[C@H]1NC(C)=O
- H2O (WATER; mnx:WATER), H2O, charge 0, SMILES [H]O[H]
- Chitodextrins (MNXM736543; seedM:cpd26711), C32H52N4O21*2, charge 0, SMILES [*]O[C@@H]1O[C@H](CO)[C@@H](O[C@@H]2O[C@H](CO)[C@@H](O[C@@H]3O[C@H](CO)[C@@H](O[C@@H]4O[C@H](CO)[C@@H](O[*])[C@H](O)[C@H]4NC(C)=O)[C@H](O)[C@H]3NC(C)=O)[C@H](O)[C@H]2NC(C)=O)[C@H](O)[C@H]1NC(C)=O
EC numbers: 3.2.1.14 (chitinase)

The same reaction in each source database:
- ModelSEED rxn17919 (poly[1,4-(N-acetyl-beta-D-glucosaminide)] glycanohydrolase; (1->4)-2-acetamido-2-deoxy-beta-D-glucan glycanohydrolase; 1,4-beta-poly-N-acetylglucosaminidase; 3.2.1.14-RXN.c; beta-1,4-poly-N-acetyl glucosamidinase; chitinase; chitodextrinase; poly-beta-glucosaminidase): H2O + CHITIN = Chitodextrins
- ModelSEED rxn17920 (poly[1,4-(N-acetyl-beta-D-glucosaminide)] glycanohydrolase; (1->4)-2-acetamido-2-deoxy-beta-D-glucan glycanohydrolase; 1,4-beta-poly-N-acetylglucosaminidase; 3.2.1.14-RXN.e; beta-1,4-poly-N-acetyl glucosamidinase; chitinase; chitodextrinase; poly-beta-glucosaminidase): H2O + CHITIN = Chitodextrins
- ModelSEED rxn17921 (poly[1,4-(N-acetyl-beta-D-glucosaminide)] glycanohydrolase; (1->4)-2-acetamido-2-deoxy-beta-D-glucan glycanohydrolase; 1,4-beta-poly-N-acetylglucosaminidase; 3.2.1.14-RXN.p; beta-1,4-poly-N-acetyl glucosamidinase; chitinase; chitodextrinase; poly-beta-glucosaminidase): H2O + CHITIN = Chitodextrins
